Organism: Bacillus subtilis 168
Source: DBTBS 4.1

Genes
Genes Synonyms Direction Genome position Function COG ID
cymR
- 2811717..2812133 COG1959K
yrvO
- 2809786..2810925

yrvO-BAC  
trmU yrrA - 2809413..2810528 COG0482J

Operon evidence: Genome analysis
Reference: Choi SY, et al. (2006)

Promoters

Binding factor Regulation Location Absolute position Binding seq.(cis-element) Experimental evidence
SigA Promoter -49:+10 2812207..2812265 CCTTCTGCCTCAATGAAAATTCGCTGAAGGTATGTTATAATAACAGTTGGTCTATAAGA Choi SY, et al. (2006): PE

Terminator

Terminator sequence Absolute position Position from stop codon Free energy [kcal/mol] Downstream of
ATAAAAGATGAAAAACCTCAACACTGAGTTGGGGTTTTTTAATGAAAGG
               >>>>>>>     <<<<<<<
2809383..2809401
12..30
-10.9
trmU

Regulated operon: cymR-yrvO-trmU
